MNXR201899: reaction in the MetaNetX namespace

Reaction: sulfate (MNXM58) [side 1] + (2R,3R)-tartrate (MNXM737997) [side 2] = sulfate (MNXM58) [side 2] + (2R,3R)-tartrate (MNXM737997) [side 1]
Mass and charge balanced. Transport between compartments.
Compounds:
- sulfate (MNXM58; chebi:16189), O4S, charge -2, SMILES O=S(=O)([O-])[O-]
- (2R,3R)-tartrate (MNXM737997; chebi:30924), C4H4O6, charge -2, SMILES O=C([O-])[C@H](O)[C@@H](O)C(=O)[O-]

The same reaction in each source database:
- Rhea 73403: (2R,3R)-tartrate(in) + sulfate(out) = (2R,3R)-tartrate(out) + sulfate(in)
